Pathway figure: Multi-level functional integration of extended regions of the human genome, above and beyond individual noncoding RNAs
Paper: Exploration of the Noncoding Genome for Human-Specific Therapeutic Targets—Recent Insights at Molecular and Cellular Level. Wolfgang Poller, et al. Cells. 2023 Nov;12(22). PMC10670380, F3
Text mining of the figure suggests these Homo sapiens genes: MICE, NEAT1, MALAT1, APOE, TALAM1, MASCRNA, NONO

Caption: Multi-level functional integration of extended regions of the human genome, above and beyond individual noncoding RNAs. The NEAT1–MALAT1 genomic region encodes a biologically integrated circuit controlling innate immune sensing and cell–cell interactions. From an evolutionary perspective, the NEAT1–MALAT1 genomic region appears as a highly integrated RNA processing circuitry critically contributing to immune homeostasis. Its components MEN-β, MEN-ε, menRNA, MALAT1, TALAM1, and mascRNA are obviously set for well-balanced interactions with each other. Genetic ablation of any element therefore leads to major dysfunction. Beyond prior work in NEAT1 and MALAT1 knockout mice, a recent cell biological study identified menRNA and mascRNA as novel components of innate immunity with deep impact upon cytokine regulation, immune cell–endothelium interactions, angiogenesis, and macrophage formation and functions. These tRNA-like transcripts appear to be prototypes of a class of ncRNAs distinct from other small transcripts (miRNAs, siRNAs) by biosynthetic pathway (enzymatic excision from lncRNAs) and intracellular kinetics, suggesting a novel link for the apparent relevance of the NEAT1–MALAT1 cluster in cardiovascular and neoplastic diseases. For the long primary transcripts of NEAT1, a function of general cell-biological interest has been identified. They are critical for the formation of paraspeckles which are involved in multiple cellular functions, and possibly also in the broader context of micellization and the formation of biomolecular condensates essential for proper subcellular and nuclear compartmentalization. Obviously, molecules involved in these fundamental processes may deeply impact upon various cellular functions in a context-dependent manner, so that their observed association with diverse diseases is therefore not entirely unexpected. Overall, the NEAT1–MALAT1 genomic region may serve as paradigm of a biological integrated circuit fine-tuning multiple cellular processes covering innate immune sensing and cell–cell interactions. (Modified from Poller et al. 2023 [11] by permission from J. Clin. Med.)
